MCRIP2
Organism: Homo sapiens
Identifier: Q9BUT9
Protein name: MAPK regulated corepressor interacting protein 2

Regulation collected from pathway and interaction resources:
- Binding partners, no direction known: DDX6 [HINT, IntAct; PMID 26184334, 33961781, 35271311]

Intercellular roles and location: intracellular